DEFA1: pathway-derived functional interactions
Reactome functional interaction network. Organism: Homo sapiens.

- DEFA1 is acted on by [catalysis] ART1.
- DEFA1 is functionally linked, without direction, to [same complex, shared input] CD4.